Pathway figure: Early determination of Teff cell fate versus TFH cell fate controlled by TCR signal strength
Paper: Cytokines of the γc family control CD4+ T cell differentiation and function. Hidehiro Yamane, et al. Nat Immunol. 2012 Nov;13(11):1037-1044. PMC4825860, F4

Caption: A model for early determination of Teff cell fate versus TFH cell fate controlled by TCR signal strength. During the early phase of differentiation into the TFH cell subset, naive CD4+ T cells require the cytokine IL-6 and costimulation (including ICOS), as well as strong TCR signals, to induce the expression of Bcl-6 (right). Although strong TCR signals induce abundant production of IL-2 and expression of the IL-2R complex, transient inhibition of STAT5 activation, presumably through the action of the Erk pathway, leads to the failure to express Blimp-1 and allows Bcl-6 expression induced by IL-6 and stimulation via ICOS and thereby results in differentiation into the TFH cell subset. In contrast, T cells that have received weak TCR signals under TFH cell–polarizing conditions can activate STAT5 in response to small amounts of IL-2, which induces Blimp-1 expression and suppresses Bcl-6 expression and thereby results in ‘preferential’ differentiation into the Teff cell subset (left).
